# acetyl-CoA:9-methylthio-2-oxononanoate C-acetyltransferase (thioester-hydrolysing, carboxymethyl-forming)
KEGG reaction R08644

[Equation]
2-Oxo-9-methylthiononanoic acid + Acetyl-CoA + H2O <=> 2-(7'-Methylthio)heptylmalic acid + CoA

[Compounds]
  H2O (C00001, H2O)
  CoA (C00010, C21H36N7O16P3S)
  Acetyl-CoA (C00024, C23H38N7O17P3S)
  2-Oxo-9-methylthiononanoic acid (C17228, C10H18O3S)
  2-(7'-Methylthio)heptylmalic acid (C17230, C12H22O5S)

[Substrate-product pairs]
  CoA / Acetyl-CoA (RC00004)
  2-Oxo-9-methylthiononanoic acid / 2-(7'-Methylthio)heptylmalic acid (RC00067)

[Pathways]
  Glucosinolate biosynthesis (map00966)
  2-Oxocarboxylic acid metabolism (map01210)

[Enzymes]
  methylthioalkylmalate synthase (EC 2.3.3.17)

[Orthologs]
  methylthioalkylmalate synthase 3 (MAM3, IMS2, K15742): Arabidopsis IMS2
